# SNAP29 (synaptosome associated protein 29)

Organism: Homo sapiens
Source: PhosphoSitePlus regulatory sites

Modified sites with a known effect (1):
- S105 phosphorylation: MDQDLKIsQKHINSI | domain V-SNARE_C | function: intracellular localization; receptor recycling, altered | process: cell adhesion, induced | note: focal adhesion structure formation;  membrane localization and for membrane fusion dependent processes | PMID 29454964

Protein type: Vesicle
UniProt: O95721
